Data on one enzyme class from the literature (BRENDA)
Reaction and mechanism in Pyrobaculum calidifontis: 7-cyano-7-carbaguanine in tRNA + NH3 = 7-carboximidamide-guanine in tRNA (Asp28 deprotonates Cys21, enabling it to nucleophilically attack the nitrile carbon of preQ0 to produce the covalent thioimide intermediate. The ammonium cation, binding in the pocket defined by Asp28 and the pi-system of Tyr90, is deprotonated by Asp28, allowing the neutral ammonia to attack the thioimide carbon from the Tyr90 side (the face of preQ0 facing the protein core). Proton transfers appear to be facilitated in this process via a tightly bound water molecule observed in the preQ0-bound structure that is H-bonded to His62 and the thioimide nitrogen atom. Collapse of the resulting diaminothioorthoester intermediate via cleavage of the carbon-sulfur bond then provides archaeosine-modified tRNA) [Mei 2017]
Natural substrates and products in Pyrobaculum calidifontis: 7-cyano-7-carbaguanine in tRNA + NH3 -> 7-carboximidamide-guanine in tRNA [Mei 2017]; 7-cyano-7-carbaguanosine15 in tRNA + NH4+ -> archaeosine15 in tRNA [Bon Ramos 2017b]
Substrates and products in Pyrobaculum calidifontis: 7-cyano-7-carbaguanine in tRNA + NH3 -> 7-carboximidamide-guanine in tRNA [Bon Ramos 2017a]; the enzyme is QueF-L an amidinotransferase involved in the pathway of G+ modified tRNA. Substrate is preQ0-modified tRNA. The thioimide intermediate is attacked by ammonia. Glutamine is not the ammonia donor, and the enzyme is only able to utilize free NH4+ [Bon Ramos 2017a]; substrate binding structures, overview [Mei 2017]; QueF-L catalyzes the conversion of the nitrile group of the 7-cyano-7-deazaguanine (preQ0 ) base of preQ0-modified tRNA to a formamidino group [Mei 2017]
Function in Pyrobaculum calidifontis: evolution (despite distinct catalytic functions, phylogenetic distributions, and only 19% sequence identity, the two enzymes, QueF and QueF-L, share a common preQ0 binding pocket, and likely a common mechanism of thioimide formation. Due to tight twisting of its decamer, QueF-L lacks the NADPH binding site present in QueF. But like QueF, QueF-L possesses an active-site cysteine that serves as a catalytic nucleophile, reacting with the nitrile group to form a covalent thioimide intermediate. The enzymes belong to the tunneling-fold (T-fold) structural superfamily. QueF-L and QueF (from Bacillus subtilis, PDB ID 4F8B, and Vibrio cholerae, PDB ID 3UXJ) exhibit 18-20% sequence identity, structure comparison, detailed overview. The preQ0-binding pocket is defined by a cleft between two subunits from the same pentamer. QueF (EC 1.7.1.13) is unique to bacteria and the Q branch of the pathway and catalyzes the NADPH-dependent reduction of the nitrile group of preQ0 to the amine of preQ1) [Mei 2017]; metabolism (the amidinotransferase QueF-Like (QueF-L), responsible for the final step in the biosynthesis of archaeosine in the D-loop of tRNA in a subset of Crenarchaeota. The archaeal homologue of QueF, QueF-Like (QueF-L), found in a subset of Crenarchaeota that lack ArcS, is capable of producing G+-modified tRNA) [Mei 2017]; in the presence of preQ0, the enzyme reveals a symmetric T-fold homodecamer of two head-to-head facing pentameric subunits, with 10 active sites at the inter-monomer interfaces. Bound preQ0 forms a stable covalent thioimide bond with a conserved active site cysteine similar to the intermediate previously observed in the nitrile reductase QueF. Due to tight twisting of its decamer, QueF-L lacks the NADPH binding site present in QueF. A large positively charged molecular surface and a docking model suggest simultaneous binding of multiple tRNA molecules and structure-specific recognition of the D-loop by a surface groove. Ligand docking study of wild-type and SeMet-labeled enzyme, overview [Mei 2017]; physiological function (QueF-L catalyzes the conversion of the nitrile group of the 7-cyano-7-deazaguanine (preQ0) base of preQ0-modified tRNA to a formamidino group) [Mei 2017]; evolution (the organism lacks an archaeosine synthase, but comprises two proteins that inversely distribute with ArcS and each other. QueF-like (QueF-L), is a homologue of the bacterial enzyme QueF, which catalyzes the NADPH-dependent reduction of preQ0 to 7-aminomethyl-7-deazaguanine (preQ1) in the queuosine pathway) [Bon Ramos 2017b]
Function in Pyrobaculum calidifontis: metabolism (in the Euryarchaeota, the last step of the archaeosine biosynthetic pathway involves the amidation of a nitrile group on an archaeosine precursor to give formamidine, a reaction catalyzed by the enzyme archaeosine synthase (ArcS). Most Crenarchaeota lack ArcS, but possess two proteins that inversely distribute with ArcS and each other, and are implicated in G+ biosynthesis. One of these is the protein QueF-like (QueF-L) from Pyrobaculum calidifontis, which demonstrates the catalytic activity of QueF-L. Possible routes to G+-tRNA in Crenarchaeota possessing QueF-like (QueF-L) enzymes compared to the known pathway in Euryarchaeota that utilizes ArcS to carry out the amidation of preQ0-modified tRNA, overview) [Bon Ramos 2017b]; the conservation of Cys21 in QueF-L (Pyrobaculum calidifontis QueF-L numbering) and QueF (Cys55 inBacillus subtilis QueF numbering, PDB ID 4F8B), which in QueF participates in the catalytic mechanism via nucleophilic attack of the thiol group on the nitrile of preQ0 to form a covalent thioimide intermediate, suggests that QueF-L might utilize a similar intermediate in the mechanism to form the formamidine of G+ [Bon Ramos 2017b]; physiological function (enzyme QueF-L functions as an amidinotransferase in the biosynthesis of G+-modified tRNA) [Bon Ramos 2017b]
Subunits in Pyrobaculum calidifontis: decamer [Mei 2017]
Crystal structure in Pyrobaculum calidifontis: purified recombinant wild-type or SeMet-labeled enzyme in complex with preQ0, hanging drop vapour diffusion method, mixing of 0.001 ml of protein solution with 0.001 ml of reservoir solution containing 17-19% PEG 3350, 0.15 M potassium thiocyanate, and 0.05% sodium azide, and equilibration against 0.5 mL of reservoir solution, for the SeMet-labeled protein in complex with preQ0, the same conditions are used, except crystallization is conducted in sitting drops set up by mixing 0.002 ml of protein solution with 0.001 ml of reservoir solution, 20°C, 1-2 weeks, X-ray diffraction structure determination and analysis at 1.91 A and 2.74 A resolution, respectively, modelling [Mei 2017]; structure in the presence of preQ0, reveals a symmetric T-fold homodecamer of two head-to-head facing pentameric subunits, with 10 active sites at the inter-monomer interfaces. Bound preQ0 forms a stable covalent thioimide bond with a conserved active site cysteine. QueF-L lacks a NADPH binding site [Mei 2017]
Cloning in Pyrobaculum calidifontis: gene queF-L, recombinant overexpression of His6-tagged enzyme, possessing a factor Xa cleavage site, in Escherichia coli [Mei 2017]; gene queF-L, recombinant overexpression of His6-tagged enzyme in Escherichia coli [Bon Ramos 2017b]
Purification in Pyrobaculum calidifontis: recombinant His6-tagged enzyme from Escherichia coli by heat treatment for 15 min at 65°C, nickel affinity chromatography, ultrafiltration, and dialysis, the tag is cleaved off by Factor Xa, followed by another step of nickel affinity chromatography [Mei 2017]; recombinant His6-tagged enzyme from Escherichia coli by heat treatment at 80°C and nickel affinity chromatography, to over 95% homogeneity [Bon Ramos 2017b]
Natural substrates and products in Pyrobaculum calidifontis JCM 11548: 7-cyano-7-carbaguanine in tRNA + NH3 -> 7-carboximidamide-guanine in tRNA [Mei 2017]; 7-cyano-7-carbaguanosine15 in tRNA + NH4+ -> archaeosine15 in tRNA [Bon Ramos 2017b]
Substrates and products in Pyrobaculum calidifontis JCM 11548: 7-cyano-7-carbaguanine in tRNA + NH3 -> 7-carboximidamide-guanine in tRNA [Bon Ramos 2017a]; the enzyme is QueF-L an amidinotransferase involved in the pathway of G+ modified tRNA. Substrate is preQ0-modified tRNA. The thioimide intermediate is attacked by ammonia. Glutamine is not the ammonia donor, and the enzyme is only able to utilize free NH4+ [Bon Ramos 2017a]; substrate binding structures, overview [Mei 2017]; QueF-L catalyzes the conversion of the nitrile group of the 7-cyano-7-deazaguanine (preQ0 ) base of preQ0-modified tRNA to a formamidino group [Mei 2017]
Natural substrates and products in Pyrobaculum calidifontis VA1: 7-cyano-7-carbaguanine in tRNA + NH3 -> 7-carboximidamide-guanine in tRNA [Mei 2017]; 7-cyano-7-carbaguanosine15 in tRNA + NH4+ -> archaeosine15 in tRNA [Bon Ramos 2017b]
Substrates and products in Pyrobaculum calidifontis VA1: substrate binding structures, overview [Mei 2017]; QueF-L catalyzes the conversion of the nitrile group of the 7-cyano-7-deazaguanine (preQ0 ) base of preQ0-modified tRNA to a formamidino group [Mei 2017]

Enzyme: EC 2.6.1.B18: archeosine synthase (ammonia).
Synonyms: amidinotransferase QueF-Like, ammonium:preQ0-tRNA aminotransferase, Pcal_0221, QueF-L, QueF-like
Protein in Pyrobaculum calidifontis: queF-L (A3MSP1) [Bon Ramos 2017a, Mei 2017, Bon Ramos 2017b]
Names used in Pyrobaculum calidifontis: Pcal_0221 [Bon Ramos 2017a]; QueF-like [Bon Ramos 2017a, Mei 2017, Bon Ramos 2017b]; amidinotransferase QueF-Like [Mei 2017]; ammonium:preQ0-tRNA aminotransferase (UniProt) [Mei 2017, Bon Ramos 2017b]; Pcal_0221 (locus name) [Mei 2017, Bon Ramos 2017b]; QueF-L [Mei 2017, Bon Ramos 2017b]
Protein in Pyrobaculum calidifontis JCM 11548: queF-L (A3MSP1) [Bon Ramos 2017a, Mei 2017, Bon Ramos 2017b]
Protein in Pyrobaculum calidifontis VA1: queF-L (A3MSP1) [Mei 2017, Bon Ramos 2017b]

References:
[Bon Ramos 2017a] Bon Ramos, A.; Bao, L.; Turner, B.; de Crecy-Lagard, V.; Iwata-Reuyl, D. QueF-like, a non-homologous archaeosine synthase from the crenarchaeota (2017), Biomolecules, 7, E36 .
[Mei 2017] Mei, X.; Alvarez, J.; Bon Ramos, A.; Samanta, U.; Iwata-Reuyl, D.; Swairjo, M.A. Crystal structure of the archaeosine synthase QueF-like-Insights into amidino transfer and tRNA recognition by the tunnel fold (2017), Proteins, 85, 103-116 .
[Bon Ramos 2017b] Bon Ramos, A.; Bao, L.; Turner, B.; de Crecy-Lagard, V.; Iwata-Reuyl, D. QueF-Like, a Non-Homologous Archaeosine Synthase from the Crenarchaeota (2017), Biomolecules, 7, 36 .